hydroxygenkwanin
Rattus norvegicus, Comparative Toxicogenomics Database, MeSH C051414

Hydroxygenkwanin results in increased expression of mRNA:
- Gclc, Gclm, Hmox1, Nqo1, Txn1, Txnrd1 (PMID 38942164)

Hydroxygenkwanin results in increased expression of protein:
- Bak1, Bid, Tnf (PMID 24144774)
- Txn1, Txnrd1 (PMID 38942164)

Hydroxygenkwanin results in decreased expression of protein:
- Bax, Bcl2l1 (PMID 24144774)

Hydroxygenkwanin results in increased activity of protein:
- Casp3, Casp8 (PMID 24144774)

Hydroxygenkwanin results in decreased activity of protein:
- Cyp1a2, Cyp2c11 (PMID 34843882)

Hydroxygenkwanin affects the localization of protein:
- Nfe2l2 (PMID 38942164)

Interactions in context:
- Apigenin promotes the reaction [hydroxygenkwanin results in increased activity of CASP3 protein] (PMID 24144774)
- hydroxygenkwanin inhibits the reaction [Hydrogen Peroxide results in increased cleavage of CASP3 protein] (PMID 38942164)
- hydroxygenkwanin promotes the reaction [Apigenin results in increased activity of CASP3 protein] (PMID 24144774)
- Apigenin promotes the reaction [hydroxygenkwanin results in increased activity of CASP8 protein] (PMID 24144774)
- hydroxygenkwanin promotes the reaction [Apigenin results in increased activity of CASP8 protein] (PMID 24144774)
- hydroxygenkwanin results in increased expression of and results in increased activity of NQO1 protein (PMID 38942164)
- Apigenin promotes the reaction [hydroxygenkwanin results in increased expression of TNF protein] (PMID 24144774)
- hydroxygenkwanin promotes the reaction [Apigenin results in increased expression of TNF protein] (PMID 24144774)

Effects on cell and tissue processes:
- Apigenin promotes the reaction [hydroxygenkwanin results in decreased cell population proliferation], in Brain, Neuroglia, Cell Line, Tumor (PMID 24144774)
- hydroxygenkwanin results in decreased cell population proliferation, in Brain, Neuroglia, Cell Line, Tumor (PMID 24144774)
- hydroxygenkwanin inhibits the reaction [Hydrogen Peroxide results in decreased cellular metabolic process], in PC12 Cells (PMID 38942164)
- NFE2L2 protein affects the reaction [hydroxygenkwanin inhibits the reaction [Hydrogen Peroxide results in decreased cellular metabolic process]], in PC12 Cells (PMID 38942164)
- hydroxygenkwanin affects glutathione metabolic process, in PC12 Cells (PMID 38942164)
- [hydroxygenkwanin affects glutathione metabolic process] which results in increased abundance of Glutathione, in PC12 Cells (PMID 38942164)
- hydroxygenkwanin affects protein import into nucleus, in PC12 Cells (PMID 38942164)
- [hydroxygenkwanin affects protein import into nucleus] which results in increased import of NFE2L2 protein, in PC12 Cells (PMID 38942164)
- hydroxygenkwanin inhibits the reaction [[Hydrogen Peroxide results in increased reactive oxygen species metabolic process] which results in increased abundance of Reactive Oxygen Species], in PC12 Cells (PMID 38942164)
- hydroxygenkwanin affects xenobiotic metabolic process, in Microsomes, Liver (PMID 34843882)
- [hydroxygenkwanin affects xenobiotic metabolic process] which results in decreased metabolism of Phenacetin, in Microsomes, Liver (PMID 34843882)
- [hydroxygenkwanin affects xenobiotic metabolic process] which results in decreased metabolism of Tolbutamide, in Microsomes, Liver (PMID 34843882)
